Peroxisome-Derived Hydrogen Peroxide Modulates the Sulfenylation Profiles of Key Redox Signaling Proteins in Flp-In T-REx 293 Cells
Peroxisome-Derived Hydrogen Peroxide Modulates the Sulfenylation Profiles of Key Redox Signaling Proteins in Flp-In T-REx 293 Cells. Celien Lismont, et al. Front Cell Dev Biol. 2022;10:888873. PMC9086853, F12

Peroxisome-derived H2O2 can oxidatively modify multiple glycolytic enzymes. Schematic outlining a simplified overview of glycolysis, the oxidative branch of the pentose phosphate pathway (Ox-PPP), and the glutathione redox cycle. Metabolic enzymes and metabolites are indicated in purple and black, respectively. Enzymes that become sulfenylated upon peroxisomal H2O2 production are shown on a yellow background. Based on evidence found in the literature (), oxidation of GAPDH and PKM respectively (i) redirects the glycolytic flux towards ox-PPP (through an increase in the metabolites upstream of GAPDH), and (ii) increases the synthesis of the glutathione precursors glycine and cysteine (through activation of serine synthesis by a buildup of 2PG). 1,3BPG, 1,3-bisphosphoglycerate; 2PG, 2-phosphoglycerate; 3PG, 3-phosphoglycerate; 3PHP, 3-phosphohydroxypyruvate; ALDO, aldolase, CYS, cysteine; DHAP, dihydroxyacetone phosphate; ENO, enolase; F1,6P, fructose-1,6-bisphosphate; F6P, fructose-6-phosphate; G3P, glyceraldehyde-3-phosphate; G6P, ribulose 5-phosphate; GAPDH, glyceraldehyde-3-phosphate dehydrogenase; GLY, glycine; GPI, glucose-6-phosphate isomerase; GSR, glutathione-disulfide reductase; GSH, glutathione (reduced); GSSG, glutathione (oxidized); HK, hexokinase; NADP+, nicotinamide adenine dinucleotide phosphate (oxidized); NADPH, nicotinamide adenine dinucleotide phosphate (reduced); PFKM, phosphofructokinase, muscle; G6PD, glucose-6-phosphate dehydrogenase; GδL6P, 6-phospho-D-glucono-1,5-lactone; PEP, phosphoenolpyruvate; PGD, 6-phosphogluconate; PGK, phosphoglycerate kinase; PGM, phosphoglucomutase; PHGDH, phosphoglycerate dehydrogenase; PKM, pyruvate kinase; PS, phosphoserine; PSAT, phosphoserine aminotransferase; PSPH, phosphoserine phosphatase; PYR, pyruvate; SER, serine.

Automatic matches of the figure's words to Homo sapiens gene names (unchecked): HK1, GPI, PFKM, ALDOC, ALDOA, GAPDH, G6PD, PGLS, PGD, PGK1, ENO1, GSR, PSPH, PKM
